# Tuberculin (USP)
KEGG drug D06256
Also called: Purified tuberculin; Freeze-dried tuberculin purified protein derivative; Aplisol (TN)

## Efficacy
  Diagnostic aid (tuberculosis)

## Classification
  Anatomical Therapeutic Chemical (ATC) classification > V VARIOUS > V04 DIAGNOSTIC AGENTS > V04C OTHER DIAGNOSTIC AGENTS > V04CF Tuberculosis diagnostics > V04CF01 Tuberculin
  Therapeutic category of drugs in Japan > 6  Agents against pathologic organisms and parasites > 63  Biological preparations > 639  Miscellaneous > 6393  Purified tuberculin

## Comment
  Therapeutic category: 6393
  ATC code: V04CF01
  Product: D06256<JP/US>

## Cross-references
  PubChem: 47207914
